ACADS
Organism: Homo sapiens

Complexes listed under this subunit:
1. ACADS x8 [PDB; PDB:2vig, PDB:8sgs, PDB:7y0a, PDB:7y0b]